D-Arginine (cpd00586) in ModelSEED biochemistry

formula C6H15N4O2, charge 1, mass 175.0; SMILES NC(=[NH2+])NCCC[C@@H]([NH3+])C(=O)[O-]; InChIKey ODKSFYDXXFIFQN-SCSAIBSYSA-O

Synonyms: (2R)-2-ammonio-5-guanidiniopentanoate; D-2-Amino-5-guanidinovaleric acid; D-arginine monocation; D-argininium; D-argininium(1+)

KEGG C00792; MetaCyc CPD-220; ChEBI 32689; BiGG arg__D

Formed in:
- L-Arginine <=> D-Arginine (rxn00406, EC 5.1.1.9)
- H2O + beta-Alanyl-L-arginine <=> beta-Alanine + D-Arginine (rxn15437, EC 3.4.13.4)
Consumed in:
- H2O + D-Arginine => Urea + D-Ornithine (rxn01779, EC 3.5.3.10)
- H2O + O2 + D-Arginine => NH3 + H2O2 + 2-Oxo-5-guanidinopentanoate (rxn02091, EC 1.4.3.3)
- D-Arginine + 2-Oxo acid <=> 2-Oxo-5-guanidinopentanoate + D-Amino acid (rxn06281, EC 2.6.1.21)
- D-Serine + D-Arginine => D-Ornithine + D-Lombricine (rxn15372)
- H2O + D-Arginine + Acceptor <=> NH3 + 2-Oxo-5-guanidinopentanoate + Donor-H2 (rxn24307, EC 1.4.99.-, 1.4.99.6)
- D-Arginine + Acceptor <=> Donor-H2 + 5-carbamimidamido-2-iminopentanoate (rxn42871)
- H2O + D-Arginine + Sulfur-Acceptors <=> NH3 + 2 H+ + 2-Oxo-5-guanidinopentanoate + Donor-H2 (rxn51752)
- D-Arginine + Sulfur-Acceptors <=> 2 H+ + Donor-H2 + 5-carbamimidamido-2-iminopentanoate (rxn51754)